fatostatin
Acanthogobius hasta, Comparative Toxicogenomics Database, MeSH C545733

Fatostatin results in decreased expression of mRNA:
- G6PD, PGD, SREBF1 (PMID 28411055)

Interactions in context:
- fatostatin promotes the reaction [Iron results in decreased expression of ACACA mRNA] (PMID 28411055)
- fatostatin inhibits the reaction [Iron results in increased expression of ACACB mRNA] (PMID 28411055)
- fatostatin promotes the reaction [Iron results in increased expression of CPT1A mRNA] (PMID 28411055)
- fatostatin promotes the reaction [Iron results in decreased expression of FASN mRNA] (PMID 28411055)
- fatostatin affects the reaction [Iron affects the expression of G6PD mRNA] (PMID 28411055)
- fatostatin promotes the reaction [Iron results in increased expression of LIPEA mRNA] (PMID 28411055)
- fatostatin affects the reaction [Iron affects the expression of MEN mRNA] (PMID 28411055)
- fatostatin promotes the reaction [Iron results in decreased expression of SREBF1 mRNA] (PMID 28411055)
